Reaction: 2-oxoglutarate (MNXM1368744) + N-acetyl-(2S,6S)-2,6-diaminopimelate (MNXM164994) = L-2-acetamido-6-oxoheptanedioate (MNXM1872) + L-glutamate (MNXM741173)
Mass and charge balanced.

The same reaction in each source database:
- BiGG: 2-Oxoglutarate + N6-Acetyl-LL-2,6-diaminoheptanedioate = L-Glutamate + N-Acetyl-L-2-amino-6-oxopimelate
- BiGG: 2-Oxoglutarate + N6 Acetyl LL 2 6 diaminopimelate C9H15N2O5 = L-Glutamate + N Acetyl L 2 amino 6 oxopimelate C9H11NO6
- KEGG: N6-Acetyl-LL-2,6-diaminoheptanedioate + 2-Oxoglutarate <=> N-Acetyl-L-2-amino-6-oxopimelate + L-Glutamate
- MetaCyc: L-2-acetamido-6-oxoheptanedioate + L-glutamate => N-acetyl-L,L-2,6-diaminopimelate + 2-oxoglutarate
- Rhea: N-acetyl-(2S,6S)-2,6-diaminopimelate + 2-oxoglutarate = L-2-acetamido-6-oxoheptanedioate + L-glutamate
- ModelSEED: 2-Oxoglutarate + N-acetyl-LL-2,6-diaminopimelate = L-Glutamate + L-2-Acetamido-6-oxopimelate
- VMH: 2-Oxoglutarate + N6-Acetyl-LL-2,6-diaminoheptanedioate => L-glutamate + N_Acetyl_L_2_amino_6_oxopimelate

Names: E N-acetyl-L,L-diaminopimelate aminotransferase; Acetyl L L diaminopimelate aminotransferase; R04467; Acetyl-L,L-diaminopimelate aminotransferase
EC numbers: 2.6.1.-
Source identifiers: BiGG ADAPAT, BiGG APTA1i, KEGG R04467, MetaCyc RXN-4822, Rhea 25315, ModelSEED rxn03086, VMH ACEDIPIT
MetaNetX MNXR95434
